T-box(Ile) regulon
Lactobacillus johnsonii NCC 533, RegPrecise 3

Biological process: Amino acid metabolism
Effector: Ile-tRNA
Regulator family: RF00230
Regulog: T-box(Ile) - Lactobacillaceae
Regulator type: RNA regulatory element
Size: 3 genes in 3 operons
Method: comparative genomics reconstruction; positions are relative to the first gene's start codon

Regulated operons:
Operon oppA
  Element: AAACAGCTTTGATAA... at -318 (score 115.1)
  oppA (LJ1574): Oligopeptide ABC transporter, periplasmic oligopeptide-binding protein OppA (TC 3.A.1.5.1)
Operon brnQ
  Element: TGAAAACAAAGAGAA... at -180 (score 95)
  brnQ (LJ1137): Branched-chain amino acid transport system carrier protein
Operon ileS
  Element: TTTAAGTCGACAGTA... at -204 (score 62.9)
  ileS (LJ0980): Isoleucyl-tRNA synthetase (EC 6.1.1.5)
